C1y-C2y:*-*:C1y+C5x+O1a-C1y+C2y+O1a; C5x-C2y:*-*:C1y+C7x+O5x-C2y+C7x+O1a
KEGG reaction class RC00346 (atom-type changes at the reaction centre, the different atoms and the matched atoms)

[Substrate-product pairs]
* Ascorbate / L-xylo-Hexulonolactone

[Reactions]
* Ascorbate <=> L-xylo-Hexulonolactone (R00647)

[Pathways]
* Ascorbate and aldarate metabolism (rn00053)
* Metabolic pathways (rn01100)
